Curated chemical-gene interactions, Comparative Toxicogenomics Database
Organism: Cavia porcellus

Interactions in context:
- the compound inhibits the reaction [Tetrachlorodibenzodioxin results in increased activity of AHR protein] (PMID 20634293)
- the compound inhibits the reaction [Tetrachlorodibenzodioxin results in increased expression of AHR protein modified form] (PMID 20634293)

Compound: 6,2',4'-trimethoxyflavone (MeSH C546607)
